Visualization of two pathways relevant for drug treatment of T2DM
A network biology workflow to study transcriptomics data of the diabetic liver. Martina Kutmon, et al. BMC Genomics. 2014;15(1):971. PMC4246458, F2

Visualization of two pathways relevant for drug treatment of T2DM. Gene expression is visualized on (A) AMPK Signaling pathway, http://www.wikipathways.org/instance/WP1403 and (B) Statin pathway, http://www.wikipathways.org/instance/WP430 from WikiPathways. The visualization of the gene product boxes in the pathways is split into two parts, (1) the log2 FC in the left part of the box (blue is down-regulated over white is not changed to red is up-regulated) and (2) the p-value in the right part of the box (green when significant). Pathway elements including metabolites that have not been measured in the selected dataset are gray.

Possible Homo sapiens genes, matched automatically to the figure's text: PRKAB2, PRKAG3, PRKAA1, PRKAG2, PRKAA2, PRKAB1, PRKAG1
